Organism: Homo sapiens

Receptors in cell-cell communication lists:
1. FPR2 (N-formyl peptide receptor 2): listed by CellChatDB v2; LXA4 signalling; non-protein signaling; PMID 33082511

Ligand: LXA4 (made or released through ALOX12)